Impaired Sodium-Calcium Exchange leads to Increased, Intracellular Calcium overload
Key event relationship 3425, AOP-Wiki
Upstream event: Impaired Sodium-Calcium Exchange
Downstream event: Increased, Intracellular Calcium overload

Part of:
- Decreased Na/K ATPase activity leading to heart failure (AOP 556)